Glycosyltransferase group 1
Organism: Homo sapiens
Source: UniProt family, family

Members (7):
- ALG1, ALG11, ALG1L2, ALG2, GLT1D1, GTDC1, PIGA